MNXR95962: Arsenobetaine transport in via proton symport

Reaction: PMF [side 1] + ARSENOBETAINE C5H11AsO2 [side 1] = PMF [side 2] + ARSENOBETAINE C5H11AsO2 [side 2]
Mass and charge balanced. Transport between compartments.

The same reaction in each source database:
- BiGG ARSENBt2 (Arsenobetaine transport in via proton symport): H+ [cytosol] + ARSENOBETAINE C5H11AsO2 [cytosol] = H+ [extracellular] + ARSENOBETAINE C5H11AsO2 [extracellular]
